OptFlux repository model iCyn731: Reactions with no subsystem (part 1 of 2)
Organism: an organism that the file does not name
299 reactions and 161 genes.

reaction | equation | compartment | EC | gene rule | PMID
rxn02339: L-erythro-4-Hydroxyglutamate:2-oxoglutarate aminotransferase | 2-Oxoglutarate + 4-Hydroxy-L-glutamate -> L-Glutamate + 4-Hydroxy-2-oxoglutarate | cytosol | 2.6.1.1 | Cyan7425_1578 or Cyan7425_4061 | -
rxn01210: 10-Formyltetrahydrofolate:L-glutamate ligase (ADP-forming) | L-Glutamate + ATP + 10-Formyltetrahydrofolate -> H+ + ADP + Phosphate + 10-Formyl-THF-L-glutamate | cytosol | 6.3.2.17 | Cyan7425_4359 | -
rxn09412: glutamate-5-semialdehyde dehydrogenase | NADH + L-Glutamyl 5-phosphate -> NAD + Phosphate + L-Glutamate5-semialdehyde | cytosol | 1.2.1.41 | (Cyan7425_4304) or (Cyan7425_4717) | -
CA: Carbonic acid hydro-lyase | H+ + H2CO3 <-> H2O + CO2 | carboxysome | 4.2.1.1 | Cyan7425_3608 | -
rxn00973: citrate hydro-lyase | Citrate <-> Isocitrate | cytosol | 4.2.1.3 | Cyan7425_3206 | -
DESAT161_ACP: Hexadecanoyl-ACP desaturase (n-C16:0ACP -> n-C16:1ACP) | O2 + H+ + NADPH + hexadecanoyl-acp -> 2 H2O + NADP + Hexadecenoyl-ACP | cytosol | 1.14.19.2 | Cyan7425_4777 or Cyan7425_4812 or Cyan7425_2880 | -
rxn08087: 1-hexadec-7-enoyl-sn-glycerol 3-phosphate O-acyltransferase (n-C16:1) | Hexadecenoyl-ACP + 1-hexadec-9-enoyl-sn-glycerol 3-phosphate -> ACP + 1,2-dihexadec-9-enoyl-sn-glycerol 3-phosphate | cytosol | 2.3.1.51 | Cyan7425_4391 | -
UGSAT: UDP-2,3-bis(3-hydroxytetradecanoyl)glucosamine  acyl transferase | H+ + ACP + UDP-2,3-bis(3-hydroxytetradecanoyl)glucosamine <-> HMA + UDP-3-O-(beta-hydroxymyristoyl)-D-glucosamine | cytosol | - | Cyan7425_0986 | -
rxnAAredhep: Octadecanyl-ACP reductase | NADH + H+ + Stearoyl-[acyl-carrier protein] <-> NAD + ACP + Octadecanal | cytosol | 1.2.1.80 | Cyan7425_0399 | -
rxnAlDcahep: Octadecanal Decarbonylase | O2 + 2 H+ + 2 NADPH + Octadecanal <-> H2O + 2 NADP + Formate + Heptadecane | cytosol | 4.1.99.5 | Cyan7425_0398 | -
rxn08310: CDP-diacylglycerol synthetase (n-C16:1) | CTP + 1,2-dihexadec-9-enoyl-sn-glycerol 3-phosphate -> PPi + CDP-1,2-dihexadec-9-enoylglycerol | cytosol | 2.7.7.41 | Cyan7425_2080 | -
rxn09112: Phosphatidylglycerol synthase (n-C16:1) | Glycerol-3-phosphate + CDP-1,2-dihexadec-9-enoylglycerol -> CMP + Phosphatidylglycerophosphate dihexadec-9-enoyl | cytosol | 2.7.8.5 | Cyan7425_4867 | -
rxn09105: phosphatidylglycerol phosphate phosphatase (n-C16:1) | H2O + Phosphatidylglycerophosphate dihexadec-9-enoyl -> H+ + Phosphate + Phosphatidylglycerol dihexadec-9-enoyl | cytosol | 3.1.3.27 | Cyan7425_1602 | -
Biomass Formation Dark Phase | 30 H2O + 0.01592 NAD + 0.0005083 NADH + 30.1208 ATP + 0.001715 AMP + 1.286e-05 NADP + 0.0007349 NADPH + 0.14358 L-Alanyl-tRNA + 0.0727646 Asn-tRNA(Asn) + 0.0742772 L-Aspartyl-tRNA(Asp) + 0.01531 UDP-glucose + 0.120776 UTP + 0.074024 CTP + 0.033728 TTP + 0.003736 Acetyl-CoA + 0.008573 CoA + 0.0504848 L-Arginyl-tRNA + 0.0765566 L-Prolyl-tRNA(Pro) + 0.001041 FAD + 0.0160947 L-Cysteinyl-tRNA(Cys) + 0.0260067 L-Methionyl-tRNA + 0.001076 10-Formyltetrahydrofolate + 0.074024 GTP + 0.001076 5-10-Methylenetetrahydrofolate + 0.0695168 Gln-tRNA(Gln) + 0.0878717 L-Glutamyl-tRNA-Glu + 0.166772 Glycyl-tRNA(Gly) + 0.118381 L-Seryl-tRNA(Ser) + 0.0942921 L-Threonyl-tRNA(Thr) + 0.0238794 L-Histidyl-tRNA(His) + 0.000108673 1,2-Diacyl-3-beta-D-galactosyl-sn-glycerol (n-C14) + 2.2416e-05 Digalactosyl-diacylglycerol(n-C14) + 0.000999789 1,2-Diacyl-3-beta-D-galactosyl-sn-glycerol (n-C16) + 0.000206227 Digalactosyl-diacylglycerol(n-C16) + 0.000152142 1,2-Diacyl-3-beta-D-galactosyl-sn-glycerol (n-C16:1) + 3.13824e-05 Digalactosyl-diacylglycerol(n-C16:1) + 2.17345e-05 1,2-Diacyl-3-beta-D-galactosyl-sn-glycerol (n-C18:0) + 4.4832e-06 Digalactosyl-diacylglycerol(n-C18:0) + 8.69382e-05 1,2-Diacyl-3-beta-D-galactosyl-sn-glycerol (n-C18:1) + 1.79328e-05 Digalactosyl-diacylglycerol(n-C18:1) + 0.000108673 1,2-Diacyl-3-beta-D-galactosyl-sn-glycerol (n-C18:2) + 2.2416e-05 Digalactosyl-diacylglycerol(n-C18:2) + 0.000695505 1,2-Diacyl-3-beta-D-galactosyl-sn-glycerol (n-C18:3) + 0.000143462 Digalactosyl-diacylglycerol(n-C18:3) + 2.97684e-05 Phosphatidylglycerol (dioctadec-9-12-dienoyl, n-C18:2) + 0.000190518 Phosphatidylglycerol (dioctadec-9-12-15-trienoyl, n-C18:3) + 2.97684e-05 Phosphatidylglycerol ditetradecanoyl + 0.00027387 Phosphatidylglycerol dihexadecanoyl + 4.16758e-05 Phosphatidylglycerol dihexadec-9-enoyl + 5.95369e-06 Phosphatidylglycerol dioctadecanoyl + 2.38147e-05 Phosphatidylglycerol dioctadec-11-enoyl + 0.0746985 L-Lysyl-tRNA + 0.292671 dTDP-rhamnose + 0.000580869 Chlorophyll a + 0.000308517 (3Z)-Phycocyanobilin + 0.033728 dATP + 0.020672 dCTP + 0.020672 dGTP + 0.4114 Glycogen + 0.0354079 L-Tyrosyl-tRNA(Tyr) + 0.0488713 L-Phenylalanyl-tRNA(Phe) + 0.013654 L-Tryptophanyl-tRNA(Trp) + 0.111643 L-Isoleucyl-tRNA(Ile) + 0.164565 L-Leucyl-tRNA + 0.101207 L-Valyl-tRNA(Val) + 0.000657139 beta-Carotene + 0.000310088 Zeaxanthin + 0.000232391 (3R,2'S)-Myxol 2'-(2,4-di-O-methyl-alpha-L-fucoside) + 0.08798 Cyanophycin dimer + 1.84708e-05 Sulfoquinovosyldiacylglycerol (n-C14:0) + 0.000169931 Sulfoquinovosyldiacylglycerol (n-C16:0) + 2.58591e-05 Sulfoquinovosyldiacylglycerol (n-C16:1) + 3.69415e-06 Sulfoquinovosyldiacylglycerol (n-C18:0) + 1.47766e-05 Sulfoquinovosyldiacylglycerol (n-C18:1) + 1.84708e-05 Sulfoquinovosyldiacylglycerol (n-C18:2) + 0.000118213 Sulfoquinovosyldiacylglycerol (n-C18:3) + 0.001408 Succinyl-CoA + 0.000320229 Echinenone -> 30 ADP + 30 Phosphate + 0.14358 tRNA(Ala) + 0.0727646 tRNA(Asn) + 0.0742772 tRNA(Asp) + 0.0504848 tRNA(Arg) + 0.0765566 tRNA(Pro) + 0.0160947 tRNA(Cys) + 0.0260067 tRNA(Met) + 0.0695168 tRNA(Gln) + 0.0878717 tRNA-Glu + 0.166772 tRNA(Gly) + 0.118381 tRNA(Ser) + 0.0942921 tRNA(Thr) + 0.0238794 tRNA(His) + 0.0746985 tRNA(Lys) + 0.0354079 tRNA(Tyr) + 0.0488713 tRNA(Phe) + 0.013654 tRNA(Trp) + 0.111643 tRNA(Ile) + 0.164565 tRNA(Leu) + 0.101207 tRNA(Val) | cytosol | - | - | -
rxn08857: Lysyl-tRNA synthetase | ATP + L-Lysine + tRNA(Lys) -> PPi + AMP + L-Lysyl-tRNA | cytosol | 6.1.1.6 | Cyan7425_0384 | -
Biomass Formation Dark Phase | 30 H2O + 0.01592 NAD + 0.0005083 NADH + 30.1208 ATP + 0.001715 AMP + 1.286e-05 NADP + 0.0007349 NADPH + 0.273906 L-Alanyl-tRNA + 0.138812 Asn-tRNA(Asn) + 0.141698 L-Aspartyl-tRNA(Asp) + 0.01531 UDP-glucose + 0.120776 UTP + 0.074024 CTP + 0.033728 TTP + 0.003736 Acetyl-CoA + 0.008573 CoA + 0.0963094 L-Arginyl-tRNA + 0.146046 L-Prolyl-tRNA(Pro) + 0.001041 FAD + 0.0307037 L-Cysteinyl-tRNA(Cys) + 0.0496129 L-Methionyl-tRNA + 0.001076 10-Formyltetrahydrofolate + 0.074024 GTP + 0.001076 5-10-Methylenetetrahydrofolate + 0.132617 Gln-tRNA(Gln) + 0.167632 L-Glutamyl-tRNA-Glu + 0.318149 Glycyl-tRNA(Gly) + 0.225835 L-Seryl-tRNA(Ser) + 0.17988 L-Threonyl-tRNA(Thr) + 0.0455546 L-Histidyl-tRNA(His) + 0.000108673 1,2-Diacyl-3-beta-D-galactosyl-sn-glycerol (n-C14) + 2.2416e-05 Digalactosyl-diacylglycerol(n-C14) + 0.000999789 1,2-Diacyl-3-beta-D-galactosyl-sn-glycerol (n-C16) + 0.000206227 Digalactosyl-diacylglycerol(n-C16) + 0.000152142 1,2-Diacyl-3-beta-D-galactosyl-sn-glycerol (n-C16:1) + 3.13824e-05 Digalactosyl-diacylglycerol(n-C16:1) + 2.17345e-05 1,2-Diacyl-3-beta-D-galactosyl-sn-glycerol (n-C18:0) + 4.4832e-06 Digalactosyl-diacylglycerol(n-C18:0) + 8.69382e-05 1,2-Diacyl-3-beta-D-galactosyl-sn-glycerol (n-C18:1) + 1.79328e-05 Digalactosyl-diacylglycerol(n-C18:1) + 0.000108673 1,2-Diacyl-3-beta-D-galactosyl-sn-glycerol (n-C18:2) + 2.2416e-05 Digalactosyl-diacylglycerol(n-C18:2) + 0.000695505 1,2-Diacyl-3-beta-D-galactosyl-sn-glycerol (n-C18:3) + 0.000143462 Digalactosyl-diacylglycerol(n-C18:3) + 2.97684e-05 Phosphatidylglycerol (dioctadec-9-12-dienoyl, n-C18:2) + 0.000190518 Phosphatidylglycerol (dioctadec-9-12-15-trienoyl, n-C18:3) + 2.97684e-05 Phosphatidylglycerol ditetradecanoyl + 0.00027387 Phosphatidylglycerol dihexadecanoyl + 4.16758e-05 Phosphatidylglycerol dihexadec-9-enoyl + 5.95369e-06 Phosphatidylglycerol dioctadecanoyl + 2.38147e-05 Phosphatidylglycerol dioctadec-11-enoyl + 0.142502 L-Lysyl-tRNA + 0.292671 dTDP-rhamnose + 0.00119755 Chlorophyll a + 0.000911914 (3Z)-Phycocyanobilin + 0.033728 dATP + 0.020672 dCTP + 0.020672 dGTP + 0.4114 Glycogen + 0.0675473 L-Tyrosyl-tRNA(Tyr) + 0.0932313 L-Phenylalanyl-tRNA(Phe) + 0.0260477 L-Tryptophanyl-tRNA(Trp) + 0.21298 L-Isoleucyl-tRNA(Ile) + 0.31394 L-Leucyl-tRNA + 0.193071 L-Valyl-tRNA(Val) + 0.000864265 beta-Carotene + 0.000407825 Zeaxanthin + 0.000305639 (3R,2'S)-Myxol 2'-(2,4-di-O-methyl-alpha-L-fucoside) + 0.08798 Cyanophycin dimer + 1.84708e-05 Sulfoquinovosyldiacylglycerol (n-C14:0) + 0.000169931 Sulfoquinovosyldiacylglycerol (n-C16:0) + 2.58591e-05 Sulfoquinovosyldiacylglycerol (n-C16:1) + 3.69415e-06 Sulfoquinovosyldiacylglycerol (n-C18:0) + 1.47766e-05 Sulfoquinovosyldiacylglycerol (n-C18:1) + 1.84708e-05 Sulfoquinovosyldiacylglycerol (n-C18:2) + 0.000118213 Sulfoquinovosyldiacylglycerol (n-C18:3) + 0.001408 Succinyl-CoA + 0.000421163 Echinenone -> 30 ADP + 30 Phosphate + 0.273906 tRNA(Ala) + 0.138812 tRNA(Asn) + 0.141698 tRNA(Asp) + 0.0963094 tRNA(Arg) + 0.146046 tRNA(Pro) + 0.0307037 tRNA(Cys) + 0.0496129 tRNA(Met) + 0.132617 tRNA(Gln) + 0.167632 tRNA-Glu + 0.318149 tRNA(Gly) + 0.225835 tRNA(Ser) + 0.17988 tRNA(Thr) + 0.0455546 tRNA(His) + 0.142502 tRNA(Lys) + 0.0675473 tRNA(Tyr) + 0.0932313 tRNA(Phe) + 0.0260477 tRNA(Trp) + 0.21298 tRNA(Ile) + 0.31394 tRNA(Leu) + 0.193071 tRNA(Val) | cytosol | - | - | -
Biomass Formation Light Phase | 30 H2O + 0.01592 NAD + 0.0005083 NADH + 30.1208 ATP + 0.001715 AMP + 1.286e-05 NADP + 0.0007349 NADPH + 0.14358 L-Alanyl-tRNA + 0.0727646 Asn-tRNA(Asn) + 0.0742772 L-Aspartyl-tRNA(Asp) + 0.01531 UDP-glucose + 0.120776 UTP + 0.074024 CTP + 0.033728 TTP + 0.003736 Acetyl-CoA + 0.008573 CoA + 0.0504848 L-Arginyl-tRNA + 0.0765566 L-Prolyl-tRNA(Pro) + 0.001041 FAD + 0.0160947 L-Cysteinyl-tRNA(Cys) + 0.0260067 L-Methionyl-tRNA + 0.001076 10-Formyltetrahydrofolate + 0.074024 GTP + 0.001076 5-10-Methylenetetrahydrofolate + 0.0695168 Gln-tRNA(Gln) + 0.0878717 L-Glutamyl-tRNA-Glu + 0.166772 Glycyl-tRNA(Gly) + 0.118381 L-Seryl-tRNA(Ser) + 0.0942921 L-Threonyl-tRNA(Thr) + 0.0238794 L-Histidyl-tRNA(His) + 0.000108673 1,2-Diacyl-3-beta-D-galactosyl-sn-glycerol (n-C14) + 2.2416e-05 Digalactosyl-diacylglycerol(n-C14) + 0.000999789 1,2-Diacyl-3-beta-D-galactosyl-sn-glycerol (n-C16) + 0.000206227 Digalactosyl-diacylglycerol(n-C16) + 0.000152142 1,2-Diacyl-3-beta-D-galactosyl-sn-glycerol (n-C16:1) + 3.13824e-05 Digalactosyl-diacylglycerol(n-C16:1) + 2.17345e-05 1,2-Diacyl-3-beta-D-galactosyl-sn-glycerol (n-C18:0) + 4.4832e-06 Digalactosyl-diacylglycerol(n-C18:0) + 8.69382e-05 1,2-Diacyl-3-beta-D-galactosyl-sn-glycerol (n-C18:1) + 1.79328e-05 Digalactosyl-diacylglycerol(n-C18:1) + 0.000108673 1,2-Diacyl-3-beta-D-galactosyl-sn-glycerol (n-C18:2) + 2.2416e-05 Digalactosyl-diacylglycerol(n-C18:2) + 0.000695505 1,2-Diacyl-3-beta-D-galactosyl-sn-glycerol (n-C18:3) + 0.000143462 Digalactosyl-diacylglycerol(n-C18:3) + 2.97684e-05 Phosphatidylglycerol (dioctadec-9-12-dienoyl, n-C18:2) + 0.000190518 Phosphatidylglycerol (dioctadec-9-12-15-trienoyl, n-C18:3) + 2.97684e-05 Phosphatidylglycerol ditetradecanoyl + 0.00027387 Phosphatidylglycerol dihexadecanoyl + 4.16758e-05 Phosphatidylglycerol dihexadec-9-enoyl + 5.95369e-06 Phosphatidylglycerol dioctadecanoyl + 2.38147e-05 Phosphatidylglycerol dioctadec-11-enoyl + 0.0746985 L-Lysyl-tRNA + 0.292671 dTDP-rhamnose + 0.00102855 Chlorophyll a + 0.000806234 (3Z)-Phycocyanobilin + 0.033728 dATP + 0.020672 dCTP + 0.020672 dGTP + 0.4114 Glycogen + 0.0354079 L-Tyrosyl-tRNA(Tyr) + 0.0488713 L-Phenylalanyl-tRNA(Phe) + 0.013654 L-Tryptophanyl-tRNA(Trp) + 0.111643 L-Isoleucyl-tRNA(Ile) + 0.164565 L-Leucyl-tRNA + 0.101207 L-Valyl-tRNA(Val) + 0.000722704 beta-Carotene + 0.000341026 Zeaxanthin + 0.000255578 (3R,2'S)-Myxol 2'-(2,4-di-O-methyl-alpha-L-fucoside) + 0.08798 Cyanophycin dimer + 1.84708e-05 Sulfoquinovosyldiacylglycerol (n-C14:0) + 0.000169931 Sulfoquinovosyldiacylglycerol (n-C16:0) + 2.58591e-05 Sulfoquinovosyldiacylglycerol (n-C16:1) + 3.69415e-06 Sulfoquinovosyldiacylglycerol (n-C18:0) + 1.47766e-05 Sulfoquinovosyldiacylglycerol (n-C18:1) + 1.84708e-05 Sulfoquinovosyldiacylglycerol (n-C18:2) + 0.000118213 Sulfoquinovosyldiacylglycerol (n-C18:3) + 0.001408 Succinyl-CoA + 0.000352179 Echinenone -> 30 ADP + 30 Phosphate + 0.14358 tRNA(Ala) + 0.0727646 tRNA(Asn) + 0.0742772 tRNA(Asp) + 0.0504848 tRNA(Arg) + 0.0765566 tRNA(Pro) + 0.0160947 tRNA(Cys) + 0.0260067 tRNA(Met) + 0.0695168 tRNA(Gln) + 0.0878717 tRNA-Glu + 0.166772 tRNA(Gly) + 0.118381 tRNA(Ser) + 0.0942921 tRNA(Thr) + 0.0238794 tRNA(His) + 0.0746985 tRNA(Lys) + 0.0354079 tRNA(Tyr) + 0.0488713 tRNA(Phe) + 0.013654 tRNA(Trp) + 0.111643 tRNA(Ile) + 0.164565 tRNA(Leu) + 0.101207 tRNA(Val) | cytosol | - | - | -
Biomass Formation Light Phase | 30 H2O + 0.01592 NAD + 0.0005083 NADH + 30.1208 ATP + 0.001715 AMP + 1.286e-05 NADP + 0.0007349 NADPH + 0.273906 L-Alanyl-tRNA + 0.138812 Asn-tRNA(Asn) + 0.141698 L-Aspartyl-tRNA(Asp) + 0.01531 UDP-glucose + 0.120776 UTP + 0.074024 CTP + 0.033728 TTP + 0.003736 Acetyl-CoA + 0.008573 CoA + 0.0963094 L-Arginyl-tRNA + 0.146046 L-Prolyl-tRNA(Pro) + 0.001041 FAD + 0.0307037 L-Cysteinyl-tRNA(Cys) + 0.0496129 L-Methionyl-tRNA + 0.001076 10-Formyltetrahydrofolate + 0.074024 GTP + 0.001076 5-10-Methylenetetrahydrofolate + 0.132617 Gln-tRNA(Gln) + 0.167632 L-Glutamyl-tRNA-Glu + 0.318149 Glycyl-tRNA(Gly) + 0.225835 L-Seryl-tRNA(Ser) + 0.17988 L-Threonyl-tRNA(Thr) + 0.0455546 L-Histidyl-tRNA(His) + 0.000108673 1,2-Diacyl-3-beta-D-galactosyl-sn-glycerol (n-C14) + 2.2416e-05 Digalactosyl-diacylglycerol(n-C14) + 0.000999789 1,2-Diacyl-3-beta-D-galactosyl-sn-glycerol (n-C16) + 0.000206227 Digalactosyl-diacylglycerol(n-C16) + 0.000152142 1,2-Diacyl-3-beta-D-galactosyl-sn-glycerol (n-C16:1) + 3.13824e-05 Digalactosyl-diacylglycerol(n-C16:1) + 2.17345e-05 1,2-Diacyl-3-beta-D-galactosyl-sn-glycerol (n-C18:0) + 4.4832e-06 Digalactosyl-diacylglycerol(n-C18:0) + 8.69382e-05 1,2-Diacyl-3-beta-D-galactosyl-sn-glycerol (n-C18:1) + 1.79328e-05 Digalactosyl-diacylglycerol(n-C18:1) + 0.000108673 1,2-Diacyl-3-beta-D-galactosyl-sn-glycerol (n-C18:2) + 2.2416e-05 Digalactosyl-diacylglycerol(n-C18:2) + 0.000695505 1,2-Diacyl-3-beta-D-galactosyl-sn-glycerol (n-C18:3) + 0.000143462 Digalactosyl-diacylglycerol(n-C18:3) + 2.97684e-05 Phosphatidylglycerol (dioctadec-9-12-dienoyl, n-C18:2) + 0.000190518 Phosphatidylglycerol (dioctadec-9-12-15-trienoyl, n-C18:3) + 2.97684e-05 Phosphatidylglycerol ditetradecanoyl + 0.00027387 Phosphatidylglycerol dihexadecanoyl + 4.16758e-05 Phosphatidylglycerol dihexadec-9-enoyl + 5.95369e-06 Phosphatidylglycerol dioctadecanoyl + 2.38147e-05 Phosphatidylglycerol dioctadec-11-enoyl + 0.142502 L-Lysyl-tRNA + 0.292671 dTDP-rhamnose + 0.00196981 Chlorophyll a + 0.00144372 (3Z)-Phycocyanobilin + 0.033728 dATP + 0.020672 dCTP + 0.020672 dGTP + 0.4114 Glycogen + 0.0675473 L-Tyrosyl-tRNA(Tyr) + 0.0932313 L-Phenylalanyl-tRNA(Phe) + 0.0260477 L-Tryptophanyl-tRNA(Trp) + 0.21298 L-Isoleucyl-tRNA(Ile) + 0.31394 L-Leucyl-tRNA + 0.193071 L-Valyl-tRNA(Val) + 0.000961122 beta-Carotene + 0.00045353 Zeaxanthin + 0.000339892 (3R,2'S)-Myxol 2'-(2,4-di-O-methyl-alpha-L-fucoside) + 0.08798 Cyanophycin dimer + 1.84708e-05 Sulfoquinovosyldiacylglycerol (n-C14:0) + 0.000169931 Sulfoquinovosyldiacylglycerol (n-C16:0) + 2.58591e-05 Sulfoquinovosyldiacylglycerol (n-C16:1) + 3.69415e-06 Sulfoquinovosyldiacylglycerol (n-C18:0) + 1.47766e-05 Sulfoquinovosyldiacylglycerol (n-C18:1) + 1.84708e-05 Sulfoquinovosyldiacylglycerol (n-C18:2) + 0.000118213 Sulfoquinovosyldiacylglycerol (n-C18:3) + 0.001408 Succinyl-CoA + 0.000468362 Echinenone -> 30 ADP + 30 Phosphate + 0.273906 tRNA(Ala) + 0.138812 tRNA(Asn) + 0.141698 tRNA(Asp) + 0.0963094 tRNA(Arg) + 0.146046 tRNA(Pro) + 0.0307037 tRNA(Cys) + 0.0496129 tRNA(Met) + 0.132617 tRNA(Gln) + 0.167632 tRNA-Glu + 0.318149 tRNA(Gly) + 0.225835 tRNA(Ser) + 0.17988 tRNA(Thr) + 0.0455546 tRNA(His) + 0.142502 tRNA(Lys) + 0.0675473 tRNA(Tyr) + 0.0932313 tRNA(Phe) + 0.0260477 tRNA(Trp) + 0.21298 tRNA(Ile) + 0.31394 tRNA(Leu) + 0.193071 tRNA(Val) | cytosol | - | - | -
rxn09066: Phosphatidate phosphatase (n-C16:1) | H2O + 1,2-dihexadec-9-enoyl-sn-glycerol 3-phosphate -> H+ + Phosphate + 1,2-Diacyl-sn-glycerol dihexadec-9-enoyl | cytosol | 3.1.3.4 | Cyan7425_4237 | -
GaT_161: Galactosyltransferase (n-C16:1) | UDP-galactose + 1,2-Diacyl-sn-glycerol dihexadec-9-enoyl -> H+ + UDP + 1,2-Diacyl-3-beta-D-galactosyl-sn-glycerol (n-C16:1) | cytosol | 2.4.1.6 | Cyan7425_0980 | -
DGaS_161: Digalactosyldiacylglycerol synthase (n-C16:1) | UDP-galactose + 1,2-Diacyl-3-beta-D-galactosyl-sn-glycerol (n-C16:1) -> UDP + Digalactosyl-diacylglycerol(n-C16:1) | cytosol | 2.4.1.241 | Cyan7425_0980 | -
rxn08298: diacylglycerol kinase (n-C16:1) | ATP + 1,2-Diacyl-sn-glycerol dihexadec-9-enoyl -> ADP + 1,2-dihexadec-9-enoyl-sn-glycerol 3-phosphate | cytosol | 2.7.1.107 | Cyan7425_4493 | -
SQVT_161: Sulfoquinovosyltransferase (n-C16:1) | H2O + UDP-6-sulfoquinovose + 1,2-Diacyl-sn-glycerol dihexadec-9-enoyl -> H+ + UDP + Sulfoquinovosyldiacylglycerol (n-C16:1) | cytosol | 2.4.1.- | Cyan7425_4643 | -
rxn08550: glycerol-3-phosphate acyltransferase (C16:1) | Hexadecenoyl-ACP + Glycerol-3-phosphate -> ACP + 1-hexadec-9-enoyl-sn-glycerol 3-phosphate | cytosol | 2.3.1.15 | Cyan7425_0247 | -
rxn08800: Lysophospholipase L1 (2-acylglycerophosphotidate, n-C16:1) (periplasm) | H2O + 1-hexadec-9-enoyl-sn-glycerol 3-phosphate <-> H+ + Glycerol-3-phosphate + hexadecenoate | cytosol | 3.1.1.5 | (Cyan7425_3067) and (Cyan7425_4116) | -
G3P_AT182: glycerol-3-phosphate acyltransferase (C18:2) | Glycerol-3-phosphate + Octadecynoyl-ACP -> ACP + 1-octadec-9-12-dienoyl-sn-glycerol 3-phosphate | cytosol | 2.3.1.15 | Cyan7425_0247 | -
AG3P_OAT182: Linoleoyl-G3P O-acyltransferase (n-C18:2) | Octadecynoyl-ACP + 1-octadec-9-12-dienoyl-sn-glycerol 3-phosphate -> ACP + 1,2-dioctadec-9-12-dienoyl-sn-glycerol 3-phosphate | cytosol | 2.3.1.51 | Cyan7425_4391 | -
CDGS_182: CDP-diacylglycerol synthetase (n-C18:2) | CTP + 1,2-dioctadec-9-12-dienoyl-sn-glycerol 3-phosphate -> PPi + CDP-1,2-dioctadec-9-12-dienoylglycerol | cytosol | 2.7.7.41 | Cyan7425_2080 | -
PGPS_182: Phosphatidylglycerol synthase (n-C16:0) | Glycerol-3-phosphate + CDP-1,2-dioctadec-9-12-dienoylglycerol -> Phosphatidylglycerophosphate (dioctadec-9-12-dienoyl, n-C18:2) + CMP | cytosol | 2.7.8.5 | Cyan7425_4867 | -
PGP_Phos182: phosphatidylglycerol phosphate phosphatase (n-C18:2) | H2O + Phosphatidylglycerophosphate (dioctadec-9-12-dienoyl, n-C18:2) -> H+ + Phosphate + Phosphatidylglycerol (dioctadec-9-12-dienoyl, n-C18:2) | cytosol | 3.1.3.27 | Cyan7425_1602 | -
P_Phos182: Phosphatidate phosphatase (n-C18:2) | H2O + 1,2-dioctadec-9-12-dienoyl-sn-glycerol 3-phosphate -> H+ + Phosphate + cp_DLiGl | cytosol | 3.1.3.4 | Cyan7425_4237 | -
DAGK182: diacylglycerol kinase (n-C18:2) | ATP + cp_DLiGl -> ADP + 1,2-dioctadec-9-12-dienoyl-sn-glycerol 3-phosphate | cytosol | 2.7.1.107 | Cyan7425_4493 | -
GaT_182: Galactosyltransferase (n-C18:2) | UDP-galactose + cp_DLiGl -> H+ + UDP + 1,2-Diacyl-3-beta-D-galactosyl-sn-glycerol (n-C18:2) | cytosol | 2.4.1.6 | Cyan7425_0980 | -
DGaS_182: Digalactosyldiacylglycerol synthase (n-C18:2) | UDP-galactose + 1,2-Diacyl-3-beta-D-galactosyl-sn-glycerol (n-C18:2) -> UDP + Digalactosyl-diacylglycerol(n-C18:2) | cytosol | 2.4.1.241 | Cyan7425_0980 | -
SQVT_182: Sulfoquinovosyltransferase (n-C18:2) | H2O + UDP-6-sulfoquinovose + cp_DLiGl -> H+ + UDP + Sulfoquinovosyldiacylglycerol (n-C18:2) | cytosol | 2.4.1.- | Cyan7425_4643 | -
G3P_AT183: glycerol-3-phosphate acyltransferase (C18:3) | Glycerol-3-phosphate + alpha-Linolenoyl-ACP -> ACP + 1-octadec-9-12-15-trienoyl-sn-glycerol 3-phosphate | cytosol | 2.3.1.15 | Cyan7425_0247 | -
AG3P_OAT183: Linolenoyl-G3P O-acyltransferase (n-C18:3) | alpha-Linolenoyl-ACP + 1-octadec-9-12-15-trienoyl-sn-glycerol 3-phosphate -> ACP + 1,2-dioctadec-9-12-15-trienoyl-sn-glycerol 3-phosphate | cytosol | 2.3.1.51 | Cyan7425_4391 | -
CDGS_183: CDP-diacylglycerol synthetase (n-C18:3) | CTP + 1,2-dioctadec-9-12-15-trienoyl-sn-glycerol 3-phosphate -> PPi + CDP-1,2-dioctadec-9-12-15-trienoylglycerol | cytosol | 2.7.7.41 | Cyan7425_2080 | -
PGPS_183: Phosphatidylglycerol synthase (n-C16:0) | Glycerol-3-phosphate + CDP-1,2-dioctadec-9-12-15-trienoylglycerol -> Phosphatidylglycerophosphate (dioctadec-9-12-15-trienoyl, n-C18:3) + CMP | cytosol | 2.7.8.5 | Cyan7425_4867 | -
PGP_Phos183: phosphatidylglycerol phosphate phosphatase (n-C18:3) | H2O + Phosphatidylglycerophosphate (dioctadec-9-12-15-trienoyl, n-C18:3) -> H+ + Phosphate + Phosphatidylglycerol (dioctadec-9-12-15-trienoyl, n-C18:3) | cytosol | 3.1.3.27 | Cyan7425_1602 | -
P_Phos183: Phosphatidate phosphatase (n-C18:3) | H2O + 1,2-dioctadec-9-12-15-trienoyl-sn-glycerol 3-phosphate -> H+ + Phosphate + cp_DaLGl | cytosol | 3.1.3.4 | Cyan7425_4237 | -
DAGK183: diacylglycerol kinase (n-C18:3) | ATP + cp_DaLGl -> ADP + 1,2-dioctadec-9-12-15-trienoyl-sn-glycerol 3-phosphate | cytosol | 2.7.1.107 | Cyan7425_4493 | -
GaT_183: Galactosyltransferase (n-C18:3) | UDP-galactose + cp_DaLGl -> H+ + UDP + 1,2-Diacyl-3-beta-D-galactosyl-sn-glycerol (n-C18:3) | cytosol | 2.4.1.6 | Cyan7425_0980 | -
DGaS_183: Digalactosyldiacylglycerol synthase (n-C18:3) | UDP-galactose + 1,2-Diacyl-3-beta-D-galactosyl-sn-glycerol (n-C18:3) -> UDP + Digalactosyl-diacylglycerol(n-C18:3) | cytosol | 2.4.1.241 | Cyan7425_0980 | -
SQVT_183: Sulfoquinovosyltransferase (n-C18:3) | H2O + UDP-6-sulfoquinovose + cp_DaLGl -> H+ + UDP + Sulfoquinovosyldiacylglycerol (n-C18:3) | cytosol | 2.4.1.- | Cyan7425_4643 | -
rxn08547: glycerol-3-phosphate acyltransferase (C14:0) | Myristoyl-ACP + Glycerol-3-phosphate -> ACP + 1-tetradecanoyl-sn-glycerol 3-phosphate | cytosol | 2.3.1.15 | Cyan7425_0247 | -
rxn08084: 1-tetradecanoyl-sn-glycerol 3-phosphate O-acyltransferase (n-C14:0) | Myristoyl-ACP + 1-tetradecanoyl-sn-glycerol 3-phosphate -> ACP + 1,2-ditetradecanoyl-sn-glycerol 3-phosphate | cytosol | 2.3.1.51 | Cyan7425_4391 | -
rxn08307: CDP-diacylglycerol synthetase (n-C14:0) | CTP + 1,2-ditetradecanoyl-sn-glycerol 3-phosphate <-> PPi + CDP-1,2-ditetradecanoylglycerol | cytosol | 2.7.7.41 | Cyan7425_2080 | -
rxn09109: Phosphatidylglycerol synthase (n-C14:0) | Glycerol-3-phosphate + CDP-1,2-ditetradecanoylglycerol <-> CMP + Phosphatidylglycerophosphate ditetradecanoyl | cytosol | 2.7.8.5 | Cyan7425_4867 | -
rxn09102: phosphatidylglycerol phosphate phosphatase (n-C14:0) | H2O + Phosphatidylglycerophosphate ditetradecanoyl -> H+ + Phosphate + Phosphatidylglycerol ditetradecanoyl | cytosol | 3.1.3.27 | Cyan7425_1602 | -
rxn09063: Phosphatidate phosphatase (n-C14:0) | H2O + 1,2-ditetradecanoyl-sn-glycerol 3-phosphate -> H+ + Phosphate + 1,2-Diacyl-sn-glycerol ditetradecanoyl | cytosol | 3.1.3.4 | Cyan7425_4237 | -
GaT_140: Galactosyltransferase (n-C14:0) | UDP-galactose + 1,2-Diacyl-sn-glycerol ditetradecanoyl -> H+ + UDP + 1,2-Diacyl-3-beta-D-galactosyl-sn-glycerol (n-C14) | cytosol | 2.4.1.6 | Cyan7425_0980 | -
DGaS_140: Digalactosyldiacylglycerol synthase (n-C14:0) | UDP-galactose + 1,2-Diacyl-3-beta-D-galactosyl-sn-glycerol (n-C14) -> UDP + Digalactosyl-diacylglycerol(n-C14) | cytosol | 2.4.1.241 | Cyan7425_0980 | -
rxn08295: diacylglycerol kinase (n-C14:0) | ATP + 1,2-Diacyl-sn-glycerol ditetradecanoyl -> ADP + 1,2-ditetradecanoyl-sn-glycerol 3-phosphate | cytosol | 2.7.1.107 | Cyan7425_4493 | -
SQVT_140: Sulfoquinovosyltransferase (n-C14:0) | H2O + UDP-6-sulfoquinovose + 1,2-Diacyl-sn-glycerol ditetradecanoyl -> H+ + UDP + Sulfoquinovosyldiacylglycerol (n-C14:0) | cytosol | 2.4.1.- | Cyan7425_4643 | -
rxn10212: myristoyl-1-acylglycerol-3-phosphate O-acyltransferase | 1-tetradecanoyl-sn-glycerol 3-phosphate + Myristoyl-CoA -> CoA + 1,2-ditetradecanoyl-sn-glycerol 3-phosphate | cytosol | 2.3.1.51 | Cyan7425_4391 | -
rxn08797: Lysophospholipase L1 (2-acylglycerophosphotidate, n-C14:0) (periplasm) | H2O + 1-tetradecanoyl-sn-glycerol 3-phosphate <-> H+ + Glycerol-3-phosphate + Myristic acid | cytosol | 3.1.1.5 | (Cyan7425_3067) and (Cyan7425_4116) | -
rxn08549: glycerol-3-phosphate acyltransferase (C16:0) | hexadecanoyl-acp + Glycerol-3-phosphate -> ACP + 1-hexadecanoyl-sn-glycerol 3-phosphate | cytosol | 2.3.1.15 | Cyan7425_0247 | -
rxn08086: 1-hexadecanoyl-sn-glycerol 3-phosphate O-acyltransferase (n-C16:0) | hexadecanoyl-acp + 1-hexadecanoyl-sn-glycerol 3-phosphate -> ACP + 1,2-dihexadecanoyl-sn-glycerol 3-phosphate | cytosol | 2.3.1.51 | Cyan7425_4391 | -
rxn08309: CDP-diacylglycerol synthetase (n-C16:0) | CTP + 1,2-dihexadecanoyl-sn-glycerol 3-phosphate -> PPi + CDP-1,2-dihexadecanoylglycerol | cytosol | 2.7.7.41 | Cyan7425_2080 | -
rxn09111: Phosphatidylglycerol synthase (n-C16:0) | Glycerol-3-phosphate + CDP-1,2-dihexadecanoylglycerol -> CMP + Phosphatidylglycerophosphate dihexadecanoyl | cytosol | 2.7.8.5 | Cyan7425_4867 | -
rxn09104: phosphatidylglycerol phosphate phosphatase (n-C16:0) | H2O + Phosphatidylglycerophosphate dihexadecanoyl -> H+ + Phosphate + Phosphatidylglycerol dihexadecanoyl | cytosol | 3.1.3.27 | Cyan7425_1602 | -
rxn09065: Phosphatidate phosphatase (n-C16:0) | H2O + 1,2-dihexadecanoyl-sn-glycerol 3-phosphate -> H+ + Phosphate + 1,2-Diacyl-sn-glycerol dihexadecanoyl | cytosol | 3.1.3.4 | Cyan7425_4237 | -
GaT_160: Galactosyltransferase (n-C16:0) | UDP-galactose + 1,2-Diacyl-sn-glycerol dihexadecanoyl -> H+ + UDP + 1,2-Diacyl-3-beta-D-galactosyl-sn-glycerol (n-C16) | cytosol | 2.4.1.6 | Cyan7425_0980 | -
DGaS_160: Digalactosyldiacylglycerol synthase (n-C16:0) | UDP-galactose + 1,2-Diacyl-3-beta-D-galactosyl-sn-glycerol (n-C16) -> UDP + Digalactosyl-diacylglycerol(n-C16) | cytosol | 2.4.1.241 | Cyan7425_0980 | -
rxn08297: diacylglycerol kinase (n-C16:0) | ATP + 1,2-Diacyl-sn-glycerol dihexadecanoyl -> ADP + 1,2-dihexadecanoyl-sn-glycerol 3-phosphate | cytosol | 2.7.1.107 | Cyan7425_4493 | -
SQVT_160: Sulfoquinovosyltransferase (n-C16:0) | H2O + UDP-6-sulfoquinovose + 1,2-Diacyl-sn-glycerol dihexadecanoyl -> H+ + UDP + Sulfoquinovosyldiacylglycerol (n-C16:0) | cytosol | 2.4.1.- | Cyan7425_4643 | -
rxn08799: Lysophospholipase L1 (2-acylglycerophosphotidate, n-C16:0) (periplasm) | H2O + 1-hexadecanoyl-sn-glycerol 3-phosphate <-> H+ + Glycerol-3-phosphate + Palmitate | cytosol | 3.1.1.5 | (Cyan7425_3067) and (Cyan7425_4116) | -
rxn08551_mod: glycerol-3-phosphate acyltransferase (C18:0) | Stearoyl-[acyl-carrier protein] + Glycerol-3-phosphate -> ACP + 1-octadecanoyl-sn-glycerol 3-phosphate | cytosol | 2.3.1.15 | Cyan7425_0247 | -
rxn08088_mod: 1-octadecanoyl-sn-glycerol 3-phosphate O-acyltransferase (n-C18:0) | Stearoyl-[acyl-carrier protein] + 1-octadecanoyl-sn-glycerol 3-phosphate -> ACP + 1,2-dioctadecanoyl-sn-glycerol 3-phosphate | cytosol | 2.3.1.51 | Cyan7425_4391 | -
rxn08311: CDP-diacylglycerol synthetase (n-C18:0) | CTP + 1,2-dioctadecanoyl-sn-glycerol 3-phosphate -> PPi + CDP-1,2-dioctadecanoylglycerol | cytosol | 2.7.7.41 | Cyan7425_2080 | -
rxn09113: Phosphatidylglycerol synthase (n-C18:0) | Glycerol-3-phosphate + CDP-1,2-dioctadecanoylglycerol -> CMP + Phosphatidylglycerophosphate dioctadecanoyl | cytosol | 2.7.8.5 | Cyan7425_4867 | -
rxn09106: phosphatidylglycerol phosphate phosphatase (n-C18:0) | H2O + Phosphatidylglycerophosphate dioctadecanoyl -> H+ + Phosphate + Phosphatidylglycerol dioctadecanoyl | cytosol | 3.1.3.27 | Cyan7425_1602 | -
rxn09067: Phosphatidate phosphatase (n-C18:0) | H2O + 1,2-dioctadecanoyl-sn-glycerol 3-phosphate -> H+ + Phosphate + 1,2-Diacyl-sn-glycerol dioctadecanoyl | cytosol | 3.1.3.4 | Cyan7425_4237 | -
GaT_180: Galactosyltransferase (n-C18:0) | UDP-galactose + 1,2-Diacyl-sn-glycerol dioctadecanoyl -> H+ + UDP + 1,2-Diacyl-3-beta-D-galactosyl-sn-glycerol (n-C18:0) | cytosol | 2.4.1.6 | Cyan7425_0980 | -
DGaS_180: Digalactosyldiacylglycerol synthase (n-C18:0) | UDP-galactose + 1,2-Diacyl-3-beta-D-galactosyl-sn-glycerol (n-C18:0) -> UDP + Digalactosyl-diacylglycerol(n-C18:0) | cytosol | 2.4.1.241 | Cyan7425_0980 | -
rxn08299: diacylglycerol kinase (n-C18:0) | ATP + 1,2-Diacyl-sn-glycerol dioctadecanoyl -> ADP + 1,2-dioctadecanoyl-sn-glycerol 3-phosphate | cytosol | 2.7.1.107 | Cyan7425_4493 | -
SQVT_180: Sulfoquinovosyltransferase (n-C18:0) | H2O + UDP-6-sulfoquinovose + 1,2-Diacyl-sn-glycerol dioctadecanoyl -> H+ + UDP + Sulfoquinovosyldiacylglycerol (n-C18:0) | cytosol | 2.4.1.- | Cyan7425_4643 | -
rxn08801: Lysophospholipase L1 (2-acylglycerophosphotidate, n-C18:0) (periplasm) | H2O + 1-octadecanoyl-sn-glycerol 3-phosphate <-> H+ + Glycerol-3-phosphate + ocdca | cytosol | 3.1.1.5 | (Cyan7425_3067) and (Cyan7425_4116) | -
rxn08552: glycerol-3-phosphate acyltransferase (C18:1) | Octadecenoyl-ACP + Glycerol-3-phosphate -> ACP + 1-octadec-11-enoyl-sn-glycerol 3-phosphate | cytosol | 2.3.1.15 | Cyan7425_0247 | -
rxn08089: 1-octadec-7-enoyl-sn-glycerol 3-phosphate O-acyltransferase (n-C18:1) | Octadecenoyl-ACP + 1-octadec-11-enoyl-sn-glycerol 3-phosphate -> ACP + 1,2-dioctadec-11-enoyl-sn-glycerol 3-phosphate | cytosol | 2.3.1.51 | Cyan7425_4391 | -
rxn08312: CDP-diacylglycerol synthetase (n-C18:1) | CTP + 1,2-dioctadec-11-enoyl-sn-glycerol 3-phosphate -> PPi + CDP-1,2-dioctadec-11-enoylglycerol | cytosol | 2.7.7.41 | Cyan7425_2080 | -
rxn09114: Phosphatidylglycerol synthase (n-C18:1) | Glycerol-3-phosphate + CDP-1,2-dioctadec-11-enoylglycerol -> CMP + Phosphatidylglycerophosphate dioctadec-11-enoyl | cytosol | 2.7.8.5 | Cyan7425_4867 | -
rxn09107: phosphatidylglycerol phosphate phosphatase (n-C18:1) | H2O + Phosphatidylglycerophosphate dioctadec-11-enoyl -> H+ + Phosphate + Phosphatidylglycerol dioctadec-11-enoyl | cytosol | 3.1.3.27 | Cyan7425_1602 | -
rxn09068: Phosphatidate phosphatase (n-C18:1) | H2O + 1,2-dioctadec-11-enoyl-sn-glycerol 3-phosphate -> H+ + Phosphate + 1,2-Diacyl-sn-glycerol dioctadec-11-enoyl | cytosol | 3.1.3.4 | Cyan7425_4237 | -
GaT_181: Galactosyltransferase (n-C18:1) | UDP-galactose + 1,2-Diacyl-sn-glycerol dioctadec-11-enoyl -> H+ + UDP + 1,2-Diacyl-3-beta-D-galactosyl-sn-glycerol (n-C18:1) | cytosol | 2.4.1.6 | Cyan7425_0980 | -
DGaS_181: Digalactosyldiacylglycerol synthase (n-C18:1) | UDP-galactose + 1,2-Diacyl-3-beta-D-galactosyl-sn-glycerol (n-C18:1) -> UDP + Digalactosyl-diacylglycerol(n-C18:1) | cytosol | 2.4.1.241 | Cyan7425_0980 | -
rxn08300: diacylglycerol kinase (n-C18:1) | ATP + 1,2-Diacyl-sn-glycerol dioctadec-11-enoyl -> ADP + 1,2-dioctadec-11-enoyl-sn-glycerol 3-phosphate | cytosol | 2.7.1.107 | Cyan7425_4493 | -
SQVT_181: Sulfoquinovosyltransferase (n-C18:1) | H2O + UDP-6-sulfoquinovose + 1,2-Diacyl-sn-glycerol dioctadec-11-enoyl -> H+ + UDP + Sulfoquinovosyldiacylglycerol (n-C18:1) | cytosol | 2.4.1.- | Cyan7425_4643 | -
rxn08802: Lysophospholipase L1 (2-acylglycerophosphotidate, n-C18:1) (periplasm) | H2O + 1-octadec-11-enoyl-sn-glycerol 3-phosphate <-> H+ + Glycerol-3-phosphate + octadecenoate | cytosol | 3.1.1.5 | (Cyan7425_3067) and (Cyan7425_4116) | -
rxn10203: myristoyl-glycerol-3-phosphate O-acyltransferase | Glycerol-3-phosphate + Myristoyl-CoA -> CoA + 1-tetradecanoyl-sn-glycerol 3-phosphate | cytosol | 2.3.1.15 | Cyan7425_2501 and Cyan7425_0247 | -
rxn08796: Lysophospholipase L1 (2-acylglycerophosphotidate, n-C12:0) (periplasm) | H2O + 1-dodecanoyl-sn-glycerol 3-phosphate <-> H+ + Glycerol-3-phosphate + ddca | cytosol | 3.1.1.5 | (Cyan7425_3067) and (Cyan7425_4116) | -
rxn08817: Lysophospholipase L2 (2-acylglycerophosphotidate, n-C12:0) | H2O + 2-dodecanoyl-sn-glycerol 3-phosphate <-> H+ + Glycerol-3-phosphate + ddca | cytosol | 3.1.1.5 | (Cyan7425_3067) and (Cyan7425_4116) | -
rxn08818: Lysophospholipase L2 (2-acylglycerophosphotidate, n-C14:0) | H2O + 2-tetradecanoyl-sn-glycerol 3-phosphate <-> H+ + Glycerol-3-phosphate + Myristic acid | cytosol | 3.1.1.5 | (Cyan7425_3067) and (Cyan7425_4116) | -
rxn08820: Lysophospholipase L2 (2-acylglycerophosphotidate, n-C16:0) | H2O + 2-hexadecanoyl-sn-glycerol 3-phosphate <-> H+ + Glycerol-3-phosphate + Palmitate | cytosol | 3.1.1.5 | (Cyan7425_3067) and (Cyan7425_4116) | -
rxn08821: Lysophospholipase L2 (2-acylglycerophosphotidate, n-C16:1) | H2O + 2-hexadec-9-enoyl-sn-glycerol 3-phosphate <-> H+ + Glycerol-3-phosphate + hexadecenoate | cytosol | 3.1.1.5 | (Cyan7425_3067) and (Cyan7425_4116) | -
rxn08822: Lysophospholipase L2 (2-acylglycerophosphotidate, n-C18:0) | H2O + 2-octadecanoyl-sn-glycerol 3-phosphate <-> H+ + Glycerol-3-phosphate + ocdca | cytosol | 3.1.1.5 | (Cyan7425_3067) and (Cyan7425_4116) | -
rxn08823: Lysophospholipase L2 (2-acylglycerophosphotidate, n-C18:1) | H2O + 2-octadec-11-enoyl-sn-glycerol 3-phosphate <-> H+ + Glycerol-3-phosphate + octadecenoate | cytosol | 3.1.1.5 | (Cyan7425_3067) and (Cyan7425_4116) | -
rxn08809: Lysophospholipase L1 (2-acylglycerophosphoethanolamine, n-C18:1) (periplasm) | H2O + L-2-Lysophosphatidylethanolamine <-> H+ + Glycerophosphoethanolamine + octadecenoate | cytosol | 3.1.1.5 | (Cyan7425_3067) and (Cyan7425_4116) | -
rxn08803: Lysophospholipase L1 (2-acylglycerophosphoethanolamine, n-C12:0) (periplasm) | H2O + 1-Acyl-sn-glycero-3-phosphoethanolamine dodecanoyl <-> H+ + Glycerophosphoethanolamine + ddca | cytosol | 3.1.1.5 | (Cyan7425_3067) and (Cyan7425_4116) | -
rxn08804: Lysophospholipase L1 (2-acylglycerophosphoethanolamine, n-C14:0) (periplasm) | H2O + 1-Acyl-sn-glycero-3-phosphoethanolamine tetradecanoyl <-> H+ + Glycerophosphoethanolamine + Myristic acid | cytosol | 3.1.1.5 | (Cyan7425_3067) and (Cyan7425_4116) | -
rxn08805: Lysophospholipase L1 (2-acylglycerophosphoethanolamine, n-C14:1) (periplasm) | H2O + 1-Acyl-sn-glycero-3-phosphoethanolamine tetradec-7-enoyl <-> H+ + Glycerophosphoethanolamine + tetradecenoate | cytosol | 3.1.1.5 | (Cyan7425_3067) and (Cyan7425_4116) | -
rxn08806: Lysophospholipase L1 (2-acylglycerophosphoethanolamine, n-C16:0) (periplasm) | H2O + 1-Acyl-sn-glycero-3-phosphoethanolamine hexadecanoyl <-> H+ + Glycerophosphoethanolamine + Palmitate | cytosol | 3.1.1.5 | (Cyan7425_3067) and (Cyan7425_4116) | -
rxn08813: Lysophospholipase L1 (2-acylglycerophosphoglycerol, n-C16:0) (periplasm) | H2O + 1-Acyl-sn-glycero-3-phosphoglycerol hexadecanoyl <-> H+ + Palmitate + Glycerophosphoglycerol | cytosol | 3.1.1.5 | (Cyan7425_3067) and (Cyan7425_4116) | -
rxn08841: Lysophospholipase L2 (2-acylglycerophosphoethanolamine, n-C16:0) | H2O + 2-Acyl-sn-glycero-3-phosphoethanolamine (n-C16:0) <-> H+ + Glycerophosphoethanolamine + Palmitate | cytosol | 3.1.1.5 | (Cyan7425_3067) and (Cyan7425_4116) | -
rxn08848: Lysophospholipase L2 (2-acylglycerophosphoglycerol, n-C16:0) | H2O + 2-Acyl-sn-glycero-3-phosphoglycerol hexadecanoyl <-> H+ + Palmitate + Glycerophosphoglycerol | cytosol | 3.1.1.5 | (Cyan7425_3067) and (Cyan7425_4116) | -
rxn08810: Lysophospholipase L1 (2-acylglycerophosphoglycerol, n-C12:0) (periplasm) | H2O + 1-Acyl-sn-glycero-3-phosphoglycerol dodecanoyl <-> H+ + ddca + Glycerophosphoglycerol | cytosol | 3.1.1.5 | (Cyan7425_3067) and (Cyan7425_4116) | -
rxn08838: Lysophospholipase L2 (2-acylglycerophosphoethanolamine, n-C12:0) | H2O + 2-Acyl-sn-glycero-3-phosphoethanolamine dodecanoyl <-> H+ + Glycerophosphoethanolamine + ddca | cytosol | 3.1.1.5 | (Cyan7425_3067) and (Cyan7425_4116) | -
rxn08807: Lysophospholipase L1 (2-acylglycerophosphoethanolamine, n-C16:1) (periplasm) | H2O + 1-Acyl-sn-glycero-3-phosphoethanolamine hexadec-9-enoyl <-> H+ + Glycerophosphoethanolamine + hexadecenoate | cytosol | 3.1.1.5 | (Cyan7425_3067) and (Cyan7425_4116) | -
rxn08839: Lysophospholipase L2 (2-acylglycerophosphoethanolamine, n-C14:0) | H2O + 2-Acyl-sn-glycero-3-phosphoethanolamine tetradecanoyl <-> H+ + Glycerophosphoethanolamine + Myristic acid | cytosol | 3.1.1.5 | (Cyan7425_3067) and (Cyan7425_4116) | -
rxn08842: Lysophospholipase L2 (2-acylglycerophosphoethanolamine, n-C16:1) | H2O + 2-Acyl-sn-glycero-3-phosphoethanolamine hexadec-9-enoyl <-> H+ + Glycerophosphoethanolamine + hexadecenoate | cytosol | 3.1.1.5 | (Cyan7425_3067) and (Cyan7425_4116) | -